Pathway figure: Anticancer Effects of CBDA and THCA
Paper: Therapeutic potential of acidic cannabinoids: an update. Santosh Kumar Singh, et al. J Cannabis Res. 2026;8(NA). PMC12895846, F2
Possible Homo sapiens genes, matched automatically to the figure's text: WARS1, CNR1, RHOA, FOS, ADRA1D, PTGER2, PTGS2, MTCO2P12, CNR2, TNF, NFKB1, PPARA, PPARD, PPARG

Caption: Anticancer Effects of CBDA and THCA. This figure demonstrates the mechanisms through which cannabidiolic acid (CBDA) and tetrahydrocannabinolic acid (THCA) exert their anticancer effects. Both compounds promote apoptosis, inhibit cell cycle progression, and reduce metastasis while also suppressing inflammation and engaging cannabinoid receptors. CBDA disrupts the RhoA signaling pathway by inhibiting COX-2 and reducing c-Fos/AP-1 levels, which limits tumor cell motility and promotes angiogenesis, invasion, and epithelial-mesenchymal transition (EMT). On the other hand, THCA lowers levels of TNF-α, COX-2, and pro-angiogenic mediators, while also activating peroxisome proliferator-activated receptor gamma (PPARγ) and inhibiting NF-κB and AP-1. These combined actions of THCA and CBDA shows their potential as complementary anticancer agents by targeting key hallmarks of cancer
